Reaction: (S)-3,5-dihydroxyphenylglycine:2-oxoglutarate aminotransferase
KEGG reaction R06634

## Equation
3,5-Dihydroxy-phenylglycine + 2-Oxoglutarate <=> 3,5-Dihydroxyphenylglyoxylate + L-Glutamate

## Compounds
- L-Glutamate (C00025, C5H9NO4)
- 2-Oxoglutarate (C00026, C5H6O5)
- 3,5-Dihydroxy-phenylglycine (C12026, C8H9NO4)
- 3,5-Dihydroxyphenylglyoxylate (C12325, C8H6O5)

## Substrate-product pairs
- L-Glutamate / 2-Oxoglutarate (RC00006)
- 3,5-Dihydroxy-phenylglycine / 3,5-Dihydroxyphenylglyoxylate (RC01104)

## Pathways
- Biosynthesis of vancomycin group antibiotics (map01055)
- Biosynthesis of secondary metabolites (map01110)

## Enzymes
- (S)-3,5-dihydroxyphenylglycine transaminase (EC 2.6.1.103)

## Orthologs
- (S)-3,5-dihydroxyphenylglycine transaminase (hpgT, nocG, K16423)

## Cross-references
- RHEA: 38350
